Relations between molecules in a Homo sapiens pathway from INOH.
The pairs below are inferred automatically from reactions and complexes. Any citations are for those, not for the pair itself. Where INOH names a whole class, such as kinases, every member is listed, tested or not.

Found in complexes with one another: NOTCH1, NOTCH2, NOTCH3, NOTCH4.

Genes (4): NOTCH1, NOTCH2, NOTCH3, NOTCH4

Pathway: Notch secretory pathway ( Notch signaling pathway Diagram )